Signalling family: Adhesion by JAM
Organism: Homo sapiens
Source: CellPhoneDB v5

Ligand -> receptor pairs (+ joins subunits):
1. JAM2 -> JAM3 (adhesion-adhesion; PMID 11590146)
2. JAM2 -> ITGB1+ITGA4 (adhesion-adhesion; PMID 12070135)
3. JAM3 -> JAM3 (adhesion-adhesion; PMID 16118203)
4. JAM3 -> ITGB2+ITGAM (adhesion-adhesion; PMID 16118203)

Ligand-side genes: JAM2 (Junctional adhesion molecule B); JAM3 (Junctional adhesion molecule C)
Receptor genes: ITGA4 (Integrin alpha-4); ITGAM (Integrin alpha-M); ITGB1 (Integrin beta-1); ITGB2 (Integrin beta-2); JAM3 (Junctional adhesion molecule C)